BetI regulon
Erwinia amylovora ATCC 49946, RegPrecise 3

Biological process: Glycine betaine synthesis
Effector: Choline
Regulator family: TetR
Regulator locus tag: EAM_1685
Regulog: BetI - Enterobacteriales
Regulator type: Transcription factor
Regulation mode: repressor
Size: 4 genes in 2 operons
Method: comparative genomics reconstruction; positions are relative to the first gene's start codon

Regulated operons:
Operon betT
  Site: TTAATTGAATGCGCAATCAA at -243 (score 5.9)
  betT (EAM_P133): choline transporter of high affinity
Operon betI-betB-betA
  Site: TTGATTGAACGTTCAATATA at -66 (score 6.9)
  betI (EAM_1685): transcriptional regulator of glycine betaine synthesis
  betB (EAM_1686): betaine aldehyde dehydrogenase, NAD-dependent
  betA (EAM_1687): choline dehydrogenase
